# C3a-C5a:*+*-C1a+S2a:O0-O5a
KEGG reaction class RC02963 (atom-type changes at the reaction centre, the different atoms and the matched atoms)

Substrate-product pairs:
Acetyl-CoA / CO

Reactions:
Acetyl-CoA + Co(I) corrinoid protein + H+ <=> CO + Methyl-Co(III) corrinoid protein + CoA (R08433)

Orthologs:
acetyl-CoA synthase [EC:2.3.1.169] (K14138)
